Organism: Tolumonas auensis (strain DSM 9187 / NBRC 110442 / TA 4)

Member: Bifunctional protein FolD, gene folD (Tola_1915), UniProt C4LG01, EC 1.5.1.5, 3.5.4.9
  (6R)-5,10-methylene-5,6,7,8-tetrahydrofolate + NADP(+) = (6R)-5,10-methenyltetrahydrofolate + NADPH [RHEA:22812]
  (6R)-5,10-methenyltetrahydrofolate + H2O = (6R)-10-formyltetrahydrofolate + H(+) [RHEA:23700]
  Function: Catalyzes the oxidation of 5,10-methylenetetrahydrofolate to 5,10-methenyltetrahydrofolate and then the hydrolysis of 5,10-methenyltetrahydrofolate to 10-formyltetrahydrofolate.
  Evidence for the pathway: by sequence model
Member: Serine hydroxymethyltransferase, gene glyA (Tola_2527), UniProt C4LAE6, EC 2.1.2.1
  (6R)-5,10-methylene-5,6,7,8-tetrahydrofolate + glycine + H2O = (6S)-5,6,7,8-tetrahydrofolate + L-serine [RHEA:15481]
  Cofactors: pyridoxal 5'-phosphate
  Location: Cytoplasm
  Function: Catalyzes the reversible interconversion of serine and glycine with tetrahydrofolate (THF) serving as the one-carbon carrier. This reaction serves as the major source of one-carbon groups required for the biosynthesis of purines, thymidylate, methionine, and other important biomolecules. Also exhibits THF-independent aldolase activity toward beta-hydroxyamino acids, producing glycine and aldehydes, via a retro-aldol mechanism.
  Evidence for the pathway: by sequence model

Pathway: tetrahydrofolate interconversion (one-carbon metabolism) in Tolumonas auensis (strain DSM 9187 / NBRC 110442 / TA 4).
